EC 2.4.1.381: dTDP-Rha:alpha-D-Man-(1->3)-alpha-D-Gal diphosphoundecaprenol alpha-1,2-rahmnosyltransferase

Class: Transferases (EC 2.-.-.-) > Glycosyltransferases (EC 2.4.-.-) > Hexosyltransferases (EC 2.4.1.-)
Reaction catalysed:
- alpha-D-Man-(1->2)-alpha-D-Man-(1->3)-alpha-D-Gal-di-trans,octa-cis-undecaprenyl diphosphate + dTDP-beta-L-rhamnose = alpha-L-Rha-(1->2)-alpha-D-Man-(1->2)-alpha-D-Man-(1->3)-alpha-D-Gal-di-trans,octa-cis-undecaprenyl diphosphate + dTDP + H(+)
Rhea reactions: alpha-D-Man-(1->2)-alpha-D-Man-(1->3)-alpha-D-Gal-di-trans,octa-cis-undecaprenyl diphosphate + dTDP-beta-L-rhamnose = alpha-L-Rha-(1->2)-alpha-D-Man-(1->2)-alpha-D-Man-(1->3)-alpha-D-Gal-di-trans,octa-cis-undecaprenyl diphosphate + dTDP + H(+) (RHEA:66972)
Comments:
- The enzyme, present in Salmonella strains that belong to group C2, participates in the biosynthesis of the repeat unit of O antigens produced by these strains.
